Complex: TGF-beta-3 complex
Organism: Mus musculus
Complex Portal accession: CPX-825
Also called: Transforming growth factor beta-3; Tgfb3 complex; Tgfb3 homodimer; TGF-beta-3 homodimer
Assembly: Homodimer

Cytokine complex that plays an important role in embryogenesis, tissue development, cell proliferation, differentiation and maturation, immune regulation and carcinogenesis. Binding to form its receptor complex (CPX-826) results in the phosphorylation of Tgfbr1 on Thr-185 and Thr-186 by the constitutively active Tgfbr2. Activated Tgfbr1 phosphorylates Smad2 (Q62432) which dissociates from the receptor and activates the canonical SMAD-dependent TGF-beta signaling cascade.

Properties: The 410 amino acid precursor protein is post-translationally cleaved yielding a 112 C-terminal residue protein.

Gene Ontology: transforming growth factor beta complex (GO:0099126); transforming growth factor beta receptor binding (GO:0005160); transforming growth factor beta receptor signaling pathway (GO:0007179); extracellular matrix structural constituent (GO:0005201); extracellular matrix (GO:0031012)

Components:
1. Tgfb3 processed chain (Transforming growth factor beta-3 proprotein, UniProt P17125-PRO_0000033799), 2 copies

Evidence: biological system reconstruction evidence based on orthology evidence used in manual assertion (ECO:0005544)
References: PMID 22943793